AIE-Mito-TPP, upon light stimulation, induces mitophagy and promotes mtDNA release, which activates the cGAS-STING pathway to produce IFNB and CXCL10, thereby activating dendritic cells (DCs) and M2 macrophages and promoting T cell activation
Therapeutic Promise of Mitophagy in Cancer: Advancing from Small-Molecule Regulation to Nanotechnology-Enhanced Targeting Therapy. Ping Chen, et al. Theranostics. 2026;16(8). PMC12905823, F7

(A) AIE-Mito-TPP, upon light stimulation, induces mitophagy and promotes mtDNA release, which activates the cGAS-STING pathway to produce IFN-β and CXCL10, thereby activating dendritic cells (DCs) and M2 macrophages and promoting T cell activation. Created in https://BioRender.com. (B) Lien, released from ART/Lien-PLGA/CPT/DSSP after targeting mitochondria that is aided by glutathione (GSH), blocks the autophagy flux via Parkin/PINK1/LC3, leading to damaged mitochondria, increased ROS, decreased MMP, and ultimately cell death. Created in https://BioRender.com. (C) Fluorescence images of MitoTracker and DCF (for ROS detection) in different treatment groups at 24 h. (D) Fluorescence images of J-aggregates and J-monomers in different treatment groups. Adapted with permission from 182, copyright © 2023, American Chemical Society

Text mining of the figure suggests these Homo sapiens genes: CGAS, TBK1, IRF3, PINK1, CXCL10
